mannitol 2-dehydrogenase
EC 1.1.1.67
Class: Oxidoreductases > Acting on the CH-OH group of donors > With NAD+ or NADP+ as acceptor
Systematic name: D-mannitol:NAD+ 2-oxidoreductase
Also called: D-mannitol dehydrogenase; mannitol dehydrogenase

Reaction:
D-mannitol + NAD+ = D-fructose + NADH + H+

Reactions in KEGG:
Mannitol + NAD+ <=> D-Fructose + NADH + H+ (R00868)

Substrates:
D-mannitol; NAD+

Products:
D-fructose; NADH; H+

Pathways:
Fructose and mannose metabolism (map00051)
Metabolic pathways (map01100)

Orthologs:
mannitol 2-dehydrogenase (mscM, K27924)
mannitol 2-dehydrogenase (mtlK, MAN, K00045): budding yeast DSF1, MAN2

History:
EC 1.1.1.67 created 1965

References:
Martinez G et al. A specific mannitol dehydrogenase from Lactobacillus brevis. J Biol Chem 238:1598-1603 (1963)
